Kinetic measurements of one enzymatic reaction
Pseudomonas fluorescens: kynureninase (EC 3.7.1.3), kynU (P83788). Source: The mechanism of kynurenine hydrolysis catalyzed by kynureninase (PMID 118164).
  - forward direction; rate law Michaelis-Menten; pH 8, 25 °C; Km(beta-Benzoyl-L-alanine) 0.00016 M, concentration(unknown compound) 0.087 mg/ml, Vmax 6.667e-06 mol s^-1 g^-1
Pseudomonas fluorescens: kynureninase (EC 3.7.1.3), kynU (P83788). Source: Reaction of Pseudomonas fluorescens kynureninase with beta-benzoyl-L-alanine: detection of a new reaction intermediate and a change in rate-determining step (PMID 15023073).
  - forward direction; rate law Michaelis-Menten; recombinant; pH 7.8, 25 °C; kcat/Km(beta-Benzoyl-L-alanine) 8e+04 M^-1 s^-1, Km(beta-Benzoyl-L-alanine) 8e-06 M, kcat 0.7 s^-1

Reaction: H2O + beta-Benzoyl-L-alanine <-> L-Alanine + Benzoate (SABIO-RK)